ephrin-B
KEGG ortholog K05463
Symbol: EFNB

Pathways:
- Axon guidance (map04360)

Diseases:
- Syndromic craniosynostoses (H00458)
- Craniofrontonasal syndrome (H01992)

Functional classification:
- KEGG Orthology (KO) > Brite Hierarchies > Protein families: signaling and cellular processes > Exosome
- KEGG Orthology (KO) > Brite Hierarchies > Protein families: signaling and cellular processes > Cytokines and neuropeptides
- Exosome > Exosomal proteins > Exosomal proteins of colorectal cancer cells
- Cytokines and neuropeptides > Cytokines > Growth factors (RTK binding)

Genes in model organisms:
- Homo sapiens (human): EFNB1, EFNB2, EFNB3
- Mus musculus (house mouse): Efnb1, Efnb2, Efnb3
- Drosophila melanogaster (fruit fly): Ephrin
- Caenorhabditis elegans (nematode): efn-2
- Rattus norvegicus (rat): Efnb1, Efnb2, Efnb3
- Danio rerio (zebrafish): efnb1, efnb3b, efnb2b, efnb2a, efnb3a

References:
- Cerretti DP et al. Isolation of LERK-5: a ligand of the eph-related receptor tyrosine kinases. Mol Immunol 32:1197-205 (1995) PMID:8559144
- Pitulescu ME and Adams RH. Eph/ephrin molecules--a hub for signaling and endocytosis. Genes Dev 24:2480-92 (2010) doi:10.1101/gad.1973910
